Organism: Homo sapiens
Category: Drug Action

## Compounds and other labels in the diagram
Streptozocin

Pathway: Streptozocin Drug Metabolism Action Pathway (PW144553)